Relations of Homo sapiens BRMS1 in Comparative Toxicogenomics Database, through Pathway Commons
Pathway Commons computed the links between genes from records about chemicals. Many just mean that two genes share a chemical or a treatment in the cited papers.

BRMS1 has its expression controlled by PPARA [PMID 19710929].
BRMS1 is affected by 17beta-hydroxy-17-methylestra-4,9,11-trien-3-one [PMID 17010196]; CGP 52608 [PMID 28238834]; Delta(9)-tetrahydrocannabinol [PMID 29691375]; FR900359 [PMID 37730182]; Lactic Acid [PMID 30851411]; Licochalcone B [PMID 33647349]; Selenium [PMID 19244175]; Vitamin E [PMID 19244175]; aflatoxin B1 [PMID 22100608]; aristolochic acid A [PMID 33212167]; benzo[a]pyrene [PMID 27901495]; butanal [PMID 26079696]; caffeine [PMID 35688186]; cisplatin [PMID 21858171]; copper(II) sulfate [PMID 19549813]; cyclosporin A [PMID 25562108]; doxorubicin [PMID 29803840]; lead(0) [PMID 28903495]; menadione [PMID 20044591]; ozone [PMID 35430440]; perfluorooctane-1-sulfonic acid [PMID 27153767, 33138996]; pirinixic acid [PMID 19710929]; piroxicam [PMID 21858171]; sodium arsenite [PMID 34032870]; temozolomide [PMID 31758290].
BRMS1 is affected by trichostatin A [PMID 28542535]; valproic acid [PMID 23179753, 25979313].
BRMS1 is in a complex with RORA.